Curated chemical-gene interactions, Comparative Toxicogenomics Database
Organism: Testudo graeca nabeulensis

Interactions in context:
- Deoxycholic Acid inhibits the reaction [PNLIP protein results in increased hydrolysis of the compound] (PMID 18362845)
- Orlistat inhibits the reaction [PNLIP protein results in increased hydrolysis of the compound] (PMID 18362845)
- PNLIP protein results in increased hydrolysis of the compound (PMID 18362845)
- Taurodeoxycholic Acid inhibits the reaction [PNLIP protein results in increased hydrolysis of the compound] (PMID 18362845)

Compound: Olive Oil (MeSH D000069463)
